isomenthol
Rattus norvegicus, Comparative Toxicogenomics Database, MeSH C561808

Interactions in context:
- UGT2B15 protein results in increased metabolism of isomenthol (PMID 7574722)
